A compound

Properties:
  Formula: C11H11N5O2
  Exact mass: 245.0913
  Mol weight: 245.24

The compound described above: Debromohymenialdisine
KEGG compound C19897
Also called: (Z)-Debromohymenialdisine; DBH

Cross-references:
  PubChem: 135626363
  KNApSAcK: C00049341
  PDB-CCD: DBQ[PDBj]
